EC 3.1.6.8: cerebroside-sulfatase (BRENDA) (part 3 of 3)
Reaction: a cerebroside 3-sulfate + H2O = a cerebroside + sulfate

Variants (continued):
- K457S (25% of the activity of wild-type enzyme when expressed in BHK cells. 50% of the mannose-phosphorylation of the wild-type enzyme. Mutation leads to an increase of enzyme activity in the medium to about 65% of total activity compared to 35% of the wild-type enzyme. 50% of the mannose-phosphorylation of the wild-type enzyme. Mutation affects phosphorylation of oligosaccharide Asn350 to a greater extent than that of oligosaccharide Asn158); Homo sapiens [Yaghootfam 2003]
- K463Q (14% enzyme activity in comparison to wild-type enzyme); Homo sapiens [Yaghootfam 2003]
- K463Q (14% of the activity of wild-type enzyme when expressed in BHK cells. Mutation leads to an decrease of enzyme activity in the medium to about 25% of total activity compared to 35% of the wild-type enzyme); Homo sapiens [Yaghootfam 2003]
- K463R (39% enzyme activity in comparison to wild-type enzyme); Homo sapiens [Yaghootfam 2003]
- K463R (39% of the activity of wild-type enzyme when expressed in BHK cells. 31% of the mannose-phosphorylation of the wild-type enzyme. Mutation leads to an decrease of enzyme activity in the medium to about 25% of total activity compared to 35% of the wild-type enzyme); Homo sapiens [Yaghootfam 2003]
- L52P (naturally occuring ARSA polymorphism, causes a severe peripheral neuropathy phenotype); Homo sapiens [Cesani 2009]
- N158Q/N350Q (43% enzyme activity in comparison to wild-type enzyme); Homo sapiens [Yaghootfam 2003]
- N158Q/N350Q (43% of the activity of wild-type enzyme when expressed in BHK cells. Mutation leads to an increase of enzyme activity in the medium to about 25% of total activity compared to 75% of the wild-type enzyme); Homo sapiens [Yaghootfam 2003]
- N350S (about 15% reduction of enzyme activity in comparison to wild-type enzyme in vitro); Homo sapiens [Yaghootfam 2004]
- N350S (about 15% reduction of enzyme activity in comparison to wild-type enzyme in vitro, mutation found in a patient with metachromatic leukodystrophy); Homo sapiens [Yaghootfam 2004]
- N350S (mutation contributes to enzyme activity reduction); Homo sapiens [Regis 2002]
- P136L (inactive misfolded mutant P136LASA); Homo sapiens [Poeppel 2010]
- P377L (inactive misfolded mutant P377L-pdASA); Homo sapiens [Poeppel 2010]
- P425T (the sequence alteration is found in a patient with metachromatic leukodystrophy, the mutant displays a modest reduction of oligomerization process but not with its dimerization capacity); Homo sapiens [Marcao 2003]
- P426L (mutation contributes to enzyme activity reduction); Homo sapiens [Regis 2002]
- P426L/N350S/96A>G (mutations contribute to sum of the enzyme activity reduction ascribed to each mutation); Homo sapiens [Regis 2002]
- R288H (about 40% reduction of enzyme activity in comparison to wild-type enzyme in vitro); Homo sapiens [Yaghootfam 2004]
- R288H (about 40% reduction of enzyme activity in comparison to wild-type enzyme in vitro, mutation found in a patient with metachromatic leukodystrophy); Homo sapiens [Yaghootfam 2004]
- R288H/R496H/N350S (about 38% reduction of enzyme activity in comparison to wild-type enzyme, no additive effect of the various amino acid substitutions is found in vitro); Homo sapiens [Yaghootfam 2004]
- R496H (about 15% reduction of enzyme activity in comparison to wild-type enzyme in vitro); Homo sapiens [Yaghootfam 2004]
- R496H (about 15% reduction of enzyme activity in comparison to wild-type enzyme in vitro, mutation found in a patient with metachromatic leukodystrophy); Homo sapiens [Yaghootfam 2004]
- S406G (naturally occuring ARSA polymorphism, causes a severe peripheral neuropathy phenotype); Homo sapiens [Cesani 2009]
- T201C (inactive misfolded mutant T201C-ASA); Homo sapiens [Poeppel 2010]
- T275M (inactive misfolded mutant T275M-ASA); Homo sapiens [Poeppel 2010]
- T304M (naturally occuring ARSA polymorphism, causes a severe peripheral neuropathy phenotype); Homo sapiens [Cesani 2009]
- T391S (mutation contributes to enzyme activity reduction); Homo sapiens [Regis 2002]

Subunits:
- The dimer-octamer equilibrium is regulated by the pH and may be explained by a switch function of Glu424. Glu424 in the conformation suitable for the intramolecular hydrogen bonds to Gln460. Glu424 in the conformation suitable for the intermolecular hydrogen bonds to Phe398; Homo sapiens [Vagedes 2002]
- mature lysosomal arylsulfatase A forms dimers at neutral pH, while in the early biosynthetic pathway, arylsulfatase A forms oligomers with more than two subunits. Within a heteromer, the misfolded subunit exerts a dominant negative effect on the wild-type subunit; Homo sapiens [Poeppel 2010]
- the polypeptide complexes, rather than the monomers, are subject to endoplasmic reticulum quality control and, within a heteromer, the misfolded subunit exerts a dominant negative effect on the wild-type subunit; Mus musculus [Fujita 2010]
- x * 62000, SDS-PAGE; Homo sapiens [Schroeder 2010]
- dimer (1 * 49000, 1 * 55000, SDS-PAGE); Homo sapiens [Fluharty 1978]
- dimer (2 * ca. 55000, SDS-PAGE); Homo sapiens [Stevens 1975]
- dimer (2 x 77000, SDS-PAGE); Acipenser gueldenstaedtii [Sarosiek 2004]
- dimer (at pH 6.5-6.7, the enzyme exists in solution as a dimer); Homo sapiens [Lewinski 2000]
- dimer (at pH above 6, the enzyme exists in solution as a dimer); Homo sapiens [Vagedes 2002]
- dimer (between pH 5.5-6.5, depends also on ionic strength); Bos taurus [Nicholls 1971]
- dimer (mature enzyme); Homo sapiens [Poeppel 2010]
- homodimer (at neutral pH); Homo sapiens [Marcao 2003]
- homooctamer (at acidic pH); Homo sapiens [Marcao 2003]
- monomer (1 * 140000, each monomer consists of 2 equivalent polypeptide chains); Oryctolagus cuniculus [Waheed 1980, Roy 1976]
- monomer (1 * 66000, SDS-PAGE); Sus scrofa [Wu 2007]
- monomer (at pH 5.6 monomer, at pH 4.8 tetramer); Bos taurus [Nicholls 1971, Roy 1979, Roy 1976]
- octamer (ar pH 5.0-5.4, the enzyme exists in solution as a dimer or as an octamer); Homo sapiens [Lewinski 2000]
- octamer (at pH below 6, the enzyme exists in solution as octamer); Homo sapiens [Vagedes 2002]
- octamer (tetramer of dimers); Homo sapiens [Lukatela 1998]
- oligomer (early enzyme); Homo sapiens [Poeppel 2010]
- oligomer (x * 63000, x * 59000, ratio 1.9:1, SDS-PAGE); Homo sapiens [Sarafian 1982]
- tetramer (aggregation to tetramer at higher concentrations around pH 5, 2 * 49000, 2 * 55000); Homo sapiens [Fluharty 1978]
- tetramer (at pH 4.8 tetramer, at pH 5.6 monomer); Bos taurus [Roy 1979]

Molecular weight:
- 100000 Da (sedimentation equilibrium ultracentrifugation); Homo sapiens [Stevens 1975, Roy 1976]
- 105000 Da; Homo sapiens [Fluharty 1978]
- 107000 Da (at pH 7.5); Bos taurus [Roy 1976]
- 123000 Da (gradient SDS-PAGE); Rattus norvegicus [Wojczyk 1992]
- 130000 Da (gel filtration); Homo sapiens [Roy 1976]
- 140000 Da; Oryctolagus cuniculus [Roy 1976]
- 140000 Da (zonal and frontal gel filtration); Oryctolagus cuniculus [Waheed 1980]
- 172000 Da (gel-filtration); Acipenser gueldenstaedtii [Sarosiek 2004]
- 49000 Da (1 * 49000, 1 * 55000, SDS-PAGE); Homo sapiens [Fluharty 1978]
- 49000 Da (aggregation to tetramer at higher concentrations around pH 5, 2 * 49000, 2 * 55000); Homo sapiens [Fluharty 1978]
- 50000 Da (SDS-PAGE); Homo sapiens [Stevens 1975]
- 50000 Da (enzyme is synthesized as a preprotein with 507 amino acids, the mature protein has 489 amino acids with a calculated mass of 52000); Homo sapiens [Lukatela 1998]
- 50000 Da (in the liver samples of control and ethanol treated rats, Western blot analysis); Rattus norvegicus [Jean 2006]
- 50000 Da (octamer at acidic pH, dimer at neutral pH); Homo sapiens [Lukatela 1998]
- 54000 Da (in the liver samples of control and ethanol treated rats, Western blot analysis); Rattus norvegicus [Jean 2006]
- 55000 Da (1 * 49000, 1 * 55000, SDS-PAGE); Homo sapiens [Fluharty 1978]
- 55000 Da (aggregation to tetramer at higher concentrations around pH 5, 2 * 49000, 2 * 55000); Homo sapiens [Fluharty 1978]
- 59000 Da (x * 63000, x * 59000, ratio 1.9:1, SDS-PAGE); Homo sapiens [Sarafian 1982]
- 62000 Da (gel filtration, Concanavalia ensiformis agglutinin retained protein); Sus scrofa [Jimenez 2006]
- 62000 Da (x * 62000, SDS-PAGE); Homo sapiens [Schroeder 2010]
- 63000 Da (copurification with beta-galactosidase, both enzymes aggregate into macromolecular complexes at pH 4 and disaggregate at pH 8, SDS-PAGE); Oryctolagus cuniculus [Nikolajczyk 1992]
- 63000 Da (x * 63000, x * 59000, ratio 1.9:1, SDS-PAGE); Homo sapiens [Sarafian 1982]
- 65000 Da (gel filtration, wheat germ agglutinin retained protein); Sus scrofa [Jimenez 2006]
- 66000 Da (1 * 66000, SDS-PAGE); Sus scrofa [Wu 2007]
- 66000 Da (SDS-PAGE); Mus musculus [Anupriwan 2008]
- 68000 Da (gel filtration, total protein extract of capacitated sperm); Sus scrofa [Jimenez 2006]

pH optimum:
- 4.3 (narrow pH optimum around pH 4.3); Homo sapiens [Matzner 2009]
- 4.5; Bos taurus, Homo sapiens [Jefrey 1973, Porter 1972]
- 4.5 (50 mM sodium formate buffer); Homo sapiens [Stinshoff 1975]
- 4.5-4.8; Homo sapiens [Fischer 1978a]
- 4.6 (1-O-alkyl-2-O-acyl-3-O-(beta-D-galactopyranoside-3'-sulfate)-glycerol); Homo sapiens [Fluharty 1974]
- 4.6 (cerebroside sulfate); Homo sapiens [Stevens 1975]
- 4.6 (taurodeoxycholate activated); Homo sapiens [Fluharty 1980]
- 4.6-5 (cholate-activated); Homo sapiens [Fluharty 1980]
- 4.7 (cerebroside 3-sulfate); Lumbricus terrestris [Mraz 1974]
- 4.8 (ascorbate 2-sulfate); Bos taurus [Roy 1979]
- 4.9 (in milt plasma); Acipenser gueldenstaedtii [Sarosiek 2004]
- 5; Mus musculus, Homo sapiens, Sus scrofa [Anupriwan 2008, Schenk 2009]
- 5 (in spermatozoon); Acipenser gueldenstaedtii [Sarosiek 2004]
- 5-5.5; Sus scrofa [Gadella 1992]
- 5-5.5 (nitrocatechol 4-sulfate as substrate); Oryctolagus cuniculus [Helwig 1977]
- 5-5.5 (pH optimum depends on time of incubation, 5-20 min: pH 5.5, 30-90 min: pH 5.0); Gallus gallus [Farooqui 1972]
- 5.2 (4-methylumbelliferyl sulfate); Homo sapiens [Stevens 1975]
- 5.3 (10 mM sodium formate buffer); Homo sapiens [Stinshoff 1975]
- 5.3 (4-nitrocatechol sulfate); Homo sapiens [Stevens 1975]
- 5.8; Microcosmus sulcatus, Marthasterias glacialis, Actinia equina, Limaria tuberculata [Mraz 1974]

pH range:
- 3.75-4.75 (desulfation activity is less than half-maximum at pH values below pH 3.75 and above pH 4.75); Homo sapiens [Matzner 2009]
- 4-5 (pH 4, pH 5: circa 20% of activity maximum); Homo sapiens [Porter 1972]
- 4-5.8 (pH 4, pH 5.8: circa 20% of activity maximum, 10 mM sodium formate buffer); Homo sapiens [Stinshoff 1975]
- 4.1-4.8; Bos taurus [Jefrey 1973]

Temperature optimum:
- 37 °C (assay); Homo sapiens, Sus scrofa, Oryctolagus cuniculus, Gallus gallus [Fischer 1978a, Mehl 1968, Fluharty 1978, Helwig 1977, Farooqui 1979, Waheed 1980, Farooqui 1972]
- 37 °C (assay at); Homo sapiens, Sus scrofa [Schenk 2009]
- 40 °C (milt plasma and spermatozoon); Acipenser gueldenstaedtii [Sarosiek 2004]

Thermal stability:
- 10-40 °C (50% loss of activity at 55oC); Actinia equina, Limaria tuberculata [Mraz 1974]
- 60 °C (t1/2: 7 min); Homo sapiens [Fluharty 1978]
- 65 °C (5 min, no loss of activity); Bos taurus [Nicholls 1971]

Stability:
- 4°C, addition of dithiothreitol, glutathione, or EDTA reduce storage stability; Homo sapiens [Stevens 1975]
- bovine serum albumin stabilizes; Homo sapiens [Fluharty 1978, Stevens 1975]

Storage:
- -20°C or 2°C, over a week, significant loss of activity; Helix pomatia, Pecten jacobaeus, Patella vulgata, Lumbricus terrestris, Microcosmus sulcatus, Marthasterias glacialis, Actinia equina, Limaria tuberculata, Blaberus fuscus, Tethya aurantium [Mraz 1974]
- -20°C, protein: 1 mg/ml; Homo sapiens [Fluharty 1978]
- -20°C, protein: 1 mg/ml, stable for months; Homo sapiens [Stevens 1975]
- 0°C, 2 months; Gallus gallus [Farooqui 1972]
- 4°C, pH 7.5, protein: 0.002 mg/ml, bovine serum albumin, insulin or ribonuclease, 15 days, no loss of activity; Homo sapiens [Stevens 1975]
- 4°C, pH 7.5, protein: 0.002 mg/ml, bovine serum albumin, insulin or ribonuclease, 8 months, 30% loss of activity; Homo sapiens [Stevens 1975]

Crystal structure:
- aldehyde function and metal ion at the active site; Homo sapiens [Lukatela 1998]
- crystal structure of mutant C69A a nd C69S in complex with p-nitrocatechol sulfate; Homo sapiens [von Bulow 2001]
- crystal structure of mutant C69A in complex with p-nitrocatechol sulfate, Protein Data Bank: 1E1Z and 1E2S, and crystal structure of mutant C69S in complex with p-nitrocatechol sulfate, Protein Data Bank: 1E33 and 1E3C; Homo sapiens [von Bulow 2001]
- crystallisation of enzyme at pH 5.4 in a new monoclinic crystal form, at pH 6.5-6.7, tetragonal crystals are obtained.; Homo sapiens [Lewinski 2000]

Cloning:
- coexpreesion with mannose 6-phosphate receptor; Homo sapiens [Sommerlade 1994]
- coexpression and secretion of misfolded, enzymatically inactive enzyme with the wild-type enzyme, whose activity is diminished upon coexpression with misfolded ASA polypeptides, in BHK cells; Homo sapiens [Poeppel 2010]
- exprerssion in multipotent mesenchymal stromal cells; Homo sapiens [Boehringer 2017]
- expressed in baby hamster kidney cells and CHO cells; Homo sapiens [Matzner 2009]
- expressed in CHO cells; Homo sapiens [Lugowska 2009]
- expression in arylsulfatase A-deficient mice, HEK-293 cells, HeLa cells and COS-7 cells; Homo sapiens [Takakusaki 2005]
- expression in BHK cells; Homo sapiens [Lukatela 1998, Sommerlade 1994]
- expression of wild-type and mutant enzymes in CHO-K1 cells; Sus scrofa [Schenk 2009]
- HSPC cells transduced with increasing doses of lentiviral vectors expressing ARSA under the control of the human PGK promoter (PGK.ARSA.LV). Transgenic mice generated with PGK.ARSA.LV overexpressing the ARSA enzyme; Homo sapiens [Capotondo 2007]
- human arylsulfatase A tagged with hemagglutinin or GFP cloned in a lentiviral vector, expressed in HeLa cells and mice; Homo sapiens [Luca 2005]
- mutation expressed from allele are examined in heterologous BHK cells; Homo sapiens [Yaghootfam 2004]
- overexpression in CHO-K1 cells; Homo sapiens [Christianson 2004]
- plasmids containing the wild-type and mutant cDNAs are transiently transfected into BHK cells; Homo sapiens [Yaghootfam 2003]
- recombinant expression in CHO, BHK and HT-1080 cells. High variability of the high-mannose-type N-glycans, which prevail at all glycosylation sites, depending on the culture conditions and the cell line expressing the enzyme, overview; Homo sapiens [Schroeder 2010]
- recombinant expression of myc-His- or GFP-tagged ArsA, the recombinant protein is secreted into the serum-free medium; Mus musculus [Fujita 2010]
- the ARSA gene is a small gene located on chromosome 22q13 that spans 8 exons and encodes a 507-aminoacid peptide, it is transcribed into three mRNA species, a major one of 2.1 kb and two less abundant species of 3.7 and 4.8 kb. DNA and amino acid sequence determination and analysis of natural mutants. Recombinant expression in HeLa cells using lentiviral vectors, containing mutated ARSA alleles, the vectors stably integrate into the host genome. expression of mutated alleles in murine ARSA-/- fibroblasts; Homo sapiens [Cesani 2009]
- transient expression experiments on COS7 cells transfected with enzyme cDNAs carrying the mutations separately and in the combination found in the patient's alleles; Homo sapiens [Regis 2002]
- transient expression experiments on COS7 cells transfected with enzyme cDNAs carrying the mutations separately and in the combination found in the patients alleles; Homo sapiens [Regis 2002]
- wild-type and mutant enzymes transiently transfected into BHK cells; Homo sapiens [Yaghootfam 2003]

Purification:
- by gel filtration; Rattus norvegicus, Sus scrofa [Jean 2006, Jimenez 2006, Wu 2007]
- large scale; Homo sapiens [Sarafian 1982]
- of the recombinant protein; Homo sapiens [Lukatela 1998, Sommerlade 1994]
- partial; Patella vulgata, Microcosmus sulcatus, Marthasterias glacialis, Tethya aurantium, Maja squinado [Mraz 1976a]
- recombinant myc-His- or GFP-tagged ArsA by affinity chromatography from culture cell supernatant; Mus musculus [Fujita 2010]

Application:
- medicine; Oryctolagus cuniculus [Roy 1976]
- medicine (arylsulfatase E defiecency in chondrodysplasia punctata); Homo sapiens [Franco 1995]
- medicine (assay of activity in leukocytes as a non-invasive diagnostic tool in patients with benign and malignant breast disease); Homo sapiens [Turkmen 2001]
- medicine (availability of AS-A on the sperm surface is important for the dispersion of cumulus layers of cumulus oocyte complexes); Mus musculus, Sus scrofa [Wu 2007]
- medicine (characterization of pathogenic variants C490R, P428L, N284K, P428L, H425R, Y225C and P428L, which were found when sequencing a cohort of 31 German metachromatic leukodystrophy families. Upon expression in immortalized, human multipotent mesenchymal stromal cells prepared from a patient deficient in ARSA activity, the seven mutants show ARSA activity of less than 10% when compared with wild type); Homo sapiens [Boehringer 2017]
- medicine (deficiency in metachromatic leukodystrophy, a sphingolipid storage disorder); Homo sapiens [Stinshoff 1975, Porter 1972, Roy 1976]
- medicine (enzyme effective in dispersing the cumulus cells of rabbit ova); Oryctolagus cuniculus [Farooqui 1979]
- medicine (enzyme replacement therapy is a therapeutic option for metachromatic leukodystrophy, caused by enzyme-deficiency, and other lysosomal disorders. This therapy depends on N-linked oligosaccharide-mediated delivery of intravenously injected recombinant enzyme to the lysosomes of patient cells); Homo sapiens [Schroeder 2010]
- medicine (metachromatic leukodystrophy is a lysosomal storage disorder caused by the deficiency of enzyme); Homo sapiens [Yaghootfam 2004]
- medicine (metachromatic leukodystrophy is caused by deficient activity of arylsulfatase A); Homo sapiens [Lugowska 2009]
- medicine (mutation H231Q occurs in three patients belonging to a consanguineous family with late-infantile metachromatic leukodystrophy disorder MLD. The mutation leads to changes in the pre-mRNA secondary structure and in the ArsA protein structure); Homo sapiens [Issa 2018]
- medicine (preferred polymorphism in alcohlism, A350G mutation); Homo sapiens [Park 1996]
- medicine (the enzyme is implicated in most cases of metachromatic leukodystrophy); Homo sapiens [Marcao 2003]
- medicine (therapeutic levels of ARSA overexpression can be safetly achieved. ARSA-transduced cells efficiently repopulate the hematopoietic organs of RAG2-/- gamma-chain-/- mice. ARSA overexpression does not impair clonogenic capacity and multilineage differentiation of human HSPC cells, activation of other sulfatases and is thus unlikely to trigger metabolic imbalances. Moreover, ARSA overexpression does not impair immune functions, behavior and learning abilities); Homo sapiens [Capotondo 2007]
- medicine (tyrosine sulfation facilitates secretion of ASA, which may have pathophysiological consequences); Homo sapiens [Kasinathan 2006]
- molecular biology (Ars can be very useful for clarifying the mechanisms underpinning syndromes caused by the deficiency of the function of Ars genes); Mus musculus [Fujita 2010]

Names used:
- ARS; Mus musculus [Fujita 2010]
- ARSA; Homo sapiens, Mus musculus [Marcao 2003, Regis 2002, Chen 2001, Capotondo 2007, Lugowska 2009, Cesani 2009, Fujita 2010, Boehringer 2017, Issa 2018]
- arylsulfatase A; Homo sapiens, Acipenser gueldenstaedtii, Rattus norvegicus, Mus musculus, Sus scrofa [Christianson 2004, Bognar 2006, Sarosiek 2004, Takakusaki 2005, Luca 2005, Oner-Iyidogan 2005, Bhattacharyya 2007, Kasinathan 2006, Jean 2006, Capotondo 2007, Wu 2007, Lugowska 2009, Anupriwan 2008, Matzner 2009, Schroeder 2010, Cesani 2009, Fujita 2010, Poeppel 2010]
- arylsulfatase E (similar enzyme); Homo sapiens [Franco 1995]
- arylsulfatase-A; Sus scrofa, Homo sapiens [Jimenez 2006, Schenk 2009]
- AS-A; Mus musculus, Homo sapiens, Sus scrofa [Weerachatyanukul 2003, Turkmen 2001, Jimenez 2006, Wu 2007, Anupriwan 2008]
- ASA; Homo sapiens, Rattus norvegicus, Sus scrofa [Yaghootfam 2003, Bhattacharyya 2007, Kasinathan 2006, Jean 2006, Matzner 2009, Schroeder 2010, Schenk 2009, Poeppel 2010]
- cerebroside sulfatase; Homo sapiens [Bhattacharyya 2007]

References:
[Wojczyk 1992] Wojczyk, B.; Hoja, D.; Litynska, A. Purification of rat liver arylsulfatase A and its microheterogeneity assayed by crossed affinity-immunoelectrophoresis (1992), Acta Biochim. Pol., 39, 355-367.
[Nicholls 1971] Nicholls, R.G.; Roy, A.B. Arylsulfatases (1971), The Enzymes, 3rd Ed. (Boyer, P. D. , ed. ), 5, 21-41.
[Sarafian 1982] Sarafian, T.A.; Fluharty, A.L.; Kihara, H.; Helfand, G.; Edmond, J. Large scale purification of pyrogen-free human arylsulfatase A (1982), J. Appl. Biochem., 4, 126-132.
[Fluharty 1980] Fluharty, A.L.; Stevens, R.L.; Miller, R.T.; Kihara, H. Bile salt activation of cerebroside sulphate sulphohydrolase (1980), Biochem. J., 189, 45-49.
[Fischer 1978a] Fischer, G.; Jatzkewitz, H. The activator of cerebroside-sulphatase. A model of the activation (1978), Biochim. Biophys. Acta, 528, 69-76.
[Mraz 1976a] Mraz, W.; Fischer, G.; Jatzkewitz, H. The activator of human cerebroside sulphatase. Activating effect on the acidic forms of the sulphatases from invertebrates (1976), Hoppe-Seyler's Z. Physiol. Chem., 357, 201-206.
[Jefrey 1973] Jefrey, A.; Roy, A.B. The sulphatase of ox liver. XVI. A comparison of the arylsulphatase and cerebroside sulphatase activities of sulphatase A (1973), Biochim. Biophys. Acta, 293, 178-190.
[Mraz 1974] Mraz, W.; Jatzkewitz, H. Cerebroside sulphatase activity of arylsulphatases from various invertebrates (1974), Hoppe-Seyler's Z. Physiol. Chem., 355, 33-44.
[Stinshoff 1975] Stinshoff, K.; Jatzkewitz, H. Comparison of the cerebroside sulphatase and the arylsulphatase activity of human sulphatase A in the absence of activators (1975), Biochim. Biophys. Acta, 377, 126-138.
[Fluharty 1974] Fluharty, A.L.; Stevens, R.L.; Miller, R.T.; Kihara, H. Sulfoglycerogalactolipid from rat testis: a substrate for pure human arylsulfatase A (1974), Biochem. Biophys. Res. Commun., 61, 348-354.
[Porter 1972] Porter, M.T.; Fluharty, A.L.; De la Flor, S.; Kihara, H. Cerebroside sulfatase determination in cultured human fibroblasts (1972), Biochim. Biophys. Acta, 258, 769-778.
[Roy 1979] Roy, A.B. The hydrolysis of ascorbate 2-sulfate by sulfatase A (1979), Methods Enzymol., 62, 42-47.
[Mehl 1968] Mehl, E.; Jatzkewitz, H. Cerebroside 3-sulfate as a physiological substrate of arylsulfatase A (1968), Biochim. Biophys. Acta, 151, 619-627.
[Fluharty 1978] Fluharty, A.L.; Edmond, J. Arylsulfatases A and B from human liver (1978), Methods Enzymol., 50, 537-547.
[Helwig 1977] Helwig, J.J.; Farooqui, A.A.; Bollack, C.; Mandel, P. Purification and some properties of arylsulphatases A and B from rabbit kidney cortex (1977), Biochem. J., 165, 127-134.
[Farooqui 1979] Farooqui, A.A.; Srivastava, P.N. Isolation, characterization and the role of rabbit testicular arysulphatase A in fertilization (1979), Biochem. J., 181, 331-337.
[Waheed 1980] Waheed, A.; Van Etten, R.L. Chemical characterization and substrate specificity of rabbit liver aryl sulfatase A (1980), Biochim. Biophys. Acta, 614, 92-101.
[Farooqui 1972] Farooqui, A.A.; Bachhawat, B.K. Purification and properties of arylsulphatase A from chicken brain (1972), Biochem. J., 126, 1025-1033.
[Stevens 1975] Stevens, R.L.; Fluharty, A.L.; Skokut, M.H.; Kihara, H. Purification and properties of arylsulfatase. A from human urine (1975), J. Biol. Chem., 250, 2495-2501.
[Nikolajczyk 1992] Nikolajczyk, B.S.; O'Rand, M.G. Characterization of rabbit testis beta-galactosidase and arylsulfatase A: purification and localization in spermatozoa during the acrosome reaction (1992), Biol. Reprod., 46, 366-378.
[Gadella 1992] Gadella, B.M.; Colenbrander, B.; van Golde, L.M.; Lopes-Cardozo, M. Characterization of three arylsulfatases in semen: seminolipid sulfohydrolase activity is present in seminal plasma (1992), Biochim. Biophys. Acta, 1128, 155-162.
[Park 1996] Park, D.S.; Poretz, R.D.; Ricketts, M.H.; Manowitz, P. Arylsulfatase A: relationship of genotype to variant electrophoretic properties (1996), Biochem. Genet., 34, 149-161.
[Lukatela 1998] Lukatela, G.; Krauss, N.; Theis, K.; Selmer, T.; Gieselmann, V.; von Figura, K.; Saenger, W. Crystal structure of human arylsulfatase A: the aldehyde function and the metal ion at the active site suggest a novel mechanism for sulfate ester hydrolysis (1998), Biochemistry, 37, 3654-3664.
[Sommerlade 1994] Sommerlade, H.J.; Selmer, T.; Ingendoh, A.; Gieselmann, V.; von Figura, K.; Neifer, K.; Schmidt, B. Glycosylation and phosphorylation of arylsulfatase A (1994), J. Biol. Chem., 269, 20977-20981.
[Roy 1976] Roy, A.B. Sulphatases, lysosomes and disease (1976), Aust. J. Exp. Biol. Med. Sci., 54, 111-135.
[Franco 1995] Franco, B.; Meroni, G.; Parenti, G.; Levilliers, J.; Bernard, L.; Gebbia, M.; Cox, L.; Maroteaux, P.; Sheffield, L.; Rappold, G.A.; et al. A cluster of sulfatase genes on Xp22.3: mutations in chondrodysplasia punctata (CDPX) and implications for warfarin embryopathy (1995), Cell, 81, 15-25.
[Lewinski 2000] Lewinski, K.; Chruszcz, M.; Ksiazek, D.; Laidler, P. Crystallization and preliminary crystallographic analysis of a new crystal form of arylsulfatase A isolated from human placenta (2000), Acta Crystallogr. Sect. D, 56, 650-652.
[Marcao 2003] Marcao, A.; Simonis, H.; Schestag, F.; Sa Miranda, M.C.; Gieselmann, V. Biochemical characterization of two (C300F, P425T) arylsulfatase a missense mutations (2003), Am. J. Med. Genet., 116A, 238-242.
[Weerachatyanukul 2003] Weerachatyanukul, W.; Xu, H.; Anupriwan, A.; Carmona, E.; Wade, M.; Hermo, L.; da Silva, S.M.; Rippstein, P.; Sobhon, P.; Sretarugsa, P.; Tanphaichitr, N. Acquisition of arylsulfatase A onto the mouse sperm surface during epididymal transit (2003), Biol. Reprod., 69, 1183-1192.
[Vagedes 2002] Vagedes, P.; Saenger, W.; Knapp, E.W. Driving forces of protein association: the dimer-octamer equilibrium in arylsulfatase A (2002), Biophys. J., 83, 3066-3078.
[Turkmen 2001] Turkmen, S.; Oner, P.; Cinar, F.; Kocak, H.; Guvenen, G.; Altun, H.; Eryavuz, Y. Evaluation of leukocyte arylsulfatase-A activity in patients with breast cancer and benign breast disease (2001), Cancer Lett., 166, 95-101.
[Regis 2002] Regis, S.; Corsolini, F.; Stroppiano, M.; Cusano, R.; Filocamo, M. Contribution of arylsulfatase A mutations located on the same allele to enzyme activity reduction and metachromatic leukodystrophy severity (2002), Hum. Genet., 110, 351-355.
[Yaghootfam 2003] Yaghootfam, A.; Schestag, F.; Dierks, T.; Gieselmann, V. Recognition of arylsulfatase A and B by the UDP-N-acetylglucosamine:lysosomal enzyme N-acetylglucosamine-phosphotransferase (2003), J. Biol. Chem., 278, 32653-32661.
[von Bulow 2001] von Bulow, R.; Schmidt, B.; Dierks, T.; von Figura, K.; Uson, I. Crystal structure of an enzyme-substrate complex provides insight into the interaction between human arylsulfatase A and its substrates during catalysis (2001), J. Mol. Biol., 305, 269-277.
[Yaghootfam 2004] Yaghootfam, A.; Baumann, N.; Schwarz, A.; Gieselmann, V. Three novel mutant arylsulfatase A alleles causing metachromatic leukodystrophy (2004), Neurochem. Res., 29, 933-942.
[Chen 2001] Chen, X.G.; Poretz, R.D. Lead causes human fibroblasts to mis-sort arylsulfatase A (2001), Toxicology, 163, 107-114.
[Christianson 2004] Christianson, T.M.; Starr, C.M.; Zankel, T.C. Overexpression of inactive arylsulfatase mutants and in vitro activation by light-dependent oxidation with vanadate (2004), Biochem. J., 382, 581-587.
[Bognar 2006] Bognar, S.K.; Foretic, B.; Furac, I.; Vukelic, Z.; Grubesic, Z. Kinetics and activity of arylsulfatase A in leukocytes derived from patients with cerebral palsy (2006), Acta Pharm., 56, 95-104.
[Sarosiek 2004] Sarosiek, B.; Ciereszko, A.; Kolman, R.; Glogowski, J. Characteristics of arylsulfatase in Russian sturgeon (Acipenser gueldenstaedti) semen (2004), Comp. Biochem. Physiol. B, 139, 571-579.
[Takakusaki 2005] Takakusaki, Y.; Hisayasu, S.; Hirai, Y.; Shimada, T. Coexpression of formylglycine-generating enzyme is essential for synthesis and secretion of functional arylsulfatase A in a mouse model of metachromatic leukodystrophy (2005), Hum. Gene Ther., 16, 929-936.
[Luca 2005] Luca, T.; Givogri, M.I.; Perani, L.; Galbiati, F.; Follenzi, A.; Naldini, L.; Bongarzone, E.R. Axons mediate the distribution of arylsulfatase A within the mouse hippocampus upon gene delivery (2005), Mol. Ther., 12, 669-679.
[Oner-Iyidogan 2005] Oner-Iyidogan, Y.; Oner, P.; Kocak, H.; Lama, A.; Gurdol, F.; Bekpinar, S.; Unur, N.; Ozbek-Kir, Z. Evaluation of leukocyte arylsulphatase a, serum interleukin-6 and urinary heparan sulphate following tamoxifen therapy in breast cancer (2005), Pharmacol. Res., 52, 340-345.
[Bhattacharyya 2007] Bhattacharyya, S.; Tobacman, J.K. Steroid sulfatase, arylsulfatases A and B, galactose-6-sulfatase, and iduronate sulfatase in mammary cells and effects of sulfated and non-sulfated estrogens on sulfatase activity (2007), J. Steroid Biochem. Mol. Biol., 103, 20-34.
[Kasinathan 2006] Kasinathan, C.; Jean, S.; Manowitz, P. Tyrosine sulfation of arylsulfatase A and its peptide (2006), Protein Pept. Lett., 13, 357-361.
[Jean 2006] Jean, S.; Kasinathan, C.; Buyske, S.; Manowitz, P. Ethanol decreases rat hepatic arylsulfatase A activity levels (2006), Alcohol. Clin. Exp. Res., 30, 1950-1955.
[Jimenez 2006] Jimenez, I.; Fierro, R.; Gonzalez-Marquez, H.; Mendoza-Hernandez, G.; Romo, S.; Betancourt, M. Carbohydrate affinity chromatography indicates that arylsulfatase-A from capacitated boar sperm has mannose and N-acetylglucosamine/sialic acid residues (2006), Arch. Androl., 52, 455-462.
[Capotondo 2007] Capotondo, A.; Cesani, M.; Pepe, S.; Fasano, S.; Gregori, S.; Tononi, L.; Venneri, M.A.; Brambilla, R.; Quattrini, A.; Ballabio, A.; Cosma, M.P.; Naldini, L.; Biffi, A. Safety of arylsulfatase A overexpression for gene therapy of metachromatic leukodystrophy (2007), Hum. Gene Ther., 18, 821-836.
[Wu 2007] Wu, A.; Anupriwan, A.; Iamsaard, S.; Chakrabandhu, K.; Santos, D.C.; Rupar, T.; Tsang, B.K.; Carmona, E.; Tanphaichitr, N. Sperm surface arylsulfatase A can disperse the cumulus matrix of cumulus oocyte complexes (2007), J. Cell. Physiol., 213, 201-211.
[Lugowska 2009] Lugowska, A.; Wlodarski, P.; Ploski, R.; Mierzewska, H.; Dudzinska, M.; Matheisel, A.; Swietochowska, H.; Tylki-Szymanska, A. Molecular and clinical consequences of novel mutations in the arylsulfatase A gene (2009), Clin. Genet., 75, 57-64.
[Anupriwan 2008] Anupriwan, A.; Schenk, M.; Kongmanas, K.; Vanichviriyakit, R.; Santos, D.C.; Yaghoubian, A.; Liu, F.; Wu, A.; Berger, T.; Faull, K.F.; Saitongdee, P.; Sretarugsa, P.; Tanphaichitr, N. Presence of arylsulfatase A and sulfogalactosylglycerolipid in mouse ovaries: localization to the corpus luteum (2008), Endocrinology, 149, 3942-3951.
[Matzner 2009] Matzner, U.; Breiden, B.; Schwarzmann, G.; Yaghootfam, A.; Fluharty, A.L.; Hasilik, A.; Sandhoff, K.; Gieselmann, V. Saposin B-dependent reconstitution of arylsulfatase a activity in vitro and in cell culture models of metachromatic leukodystrophy (2009), J. Biol. Chem., 284, 9372-9381.
[Schroeder 2010] Schroeder, S.; Matthes, F.; Hyden, P.; Andersson, C.; Fogh, J.; Mueller-Loennies, S.; Braulke, T.; Gieselmann, V.; Matzner, U. Site-specific analysis of N-linked oligosaccharides of recombinant lysosomal arylsulfatase A produced in different cell lines (2010), Glycobiology, 20, 248-259.
[Schenk 2009] Schenk, M.; Koppisetty, C.A.; Santos, D.C.; Carmona, E.; Bhatia, S.; Nyholm, P.G.; Tanphaichitr, N. Interaction of arylsulfatase-A (ASA) with its natural sulfoglycolipid substrates: a computational and site-directed mutagenesis study (2009), Glycoconj. J., 26, 1029-1045.
[Cesani 2009] Cesani, M.; Capotondo, A.; Plati, T.; Sergi, L.S.; Fumagalli, F.; Roncarolo, M.G.; Naldini, L.; Comi, G.; Sessa, M.; Biffi, A. Characterization of new arylsulfatase A gene mutations reinforces genotype-phenotype correlation in metachromatic leukodystrophy (2009), Hum. Mutat., 30, E936-E945.
[Fujita 2010] Fujita, K.; Teramura, N.; Hattori, S.; Irie, S.; Mitsunaga-Nakatsubo, K.; Akimoto, Y.; Sakamoto, N.; Yamamoto, T.; Akasaka, K. Mammalian arylsulfatase A functions as a novel component of the extracellular matrix (2010), Connect. Tissue Res., 51, 388-396.
[Poeppel 2010] Poeppel, P.; Abouzied, M.M.; Voelker, C.; Gieselmann, V. Misfolded endoplasmic reticulum retained subunits cause degradation of wild-type subunits of arylsulfatase A heteromers (2010), FEBS J., 277, 3404-3414.
[Boehringer 2017] Boehringer, J.; Santer, R.; Schumacher, N.; Gieseke, F.; Cornils, K.; Pechan, M.; Kustermann-Kuhn, B.; Handgretinger, R.; Schoels, L.; Harzer, K.; Kraegeloh-Mann, I.; Mueller, I. Enzymatic characterization of novel arylsulfatase A variants using human arylsulfatase A-deficient immortalized mesenchymal stromal cells (2017), Hum. Mutat., 38, 1511-1520 .
[Issa 2018] Issa, A.B.; Feki, F.K.; Jdila, M.B.; Khabou, B.; Rhouma, B.B.; Ammar-Keskes, L.; Triki, C.; Fakhfakh, F. Clinical, molecular, and computational analysis showed a novel homozygous mutation among the substrate-binding site of ARSA protein in consanguineous family with late-infantile MLD (2018), J. Mol. Neurosci., 66, 17-25 .